We used an integrated system biology approach to interrogate the islet and RpWAT transcriptome ,  in order to understand the molecular events underlying the impact of paternal HFD consumption
Gene expression in rat models for inter-generational transmission of islet dysfunction and obesity. Ruby C.Y. Lin, et al. Genom Data. 2014 Dec;2:351-353. PMC4536069, F1

We used an integrated system biology approach to interrogate the islet and RpWAT transcriptome , in order to understand the molecular events underlying the impact of paternal HFD consumption. Some of the main findings and key players are illustrated above. Of interest, there was an over-representation of olfactory receptor (Olr) genes in both islet and RpWAT transcriptome . There were 411 differentially expressed genes in common between RpWAT and islet, of which Olr belonging to the olfactory transduction pathway is the most significantly enriched (P = 0.0003) . Many of the differentially expressed molecules/enriched pathways or networks in both tissues belong to the MAPK/ERK pathway; one of the common molecular networks between islet and RpWAT tissues, i.e., Cell cycle also shares a common hub gene, Myc . Taken together, these findings indicate paternal HFD exposure affects common network topologies in islets and RpWAT, thus implicating crosstalk or developmental changes that persist between these two metabolically related tissues.
